Pathway figure: Integrated metabolic network for the biosynthesis of vitamins of S
Paper: ArtSymbioCyc, a metabolic network database collection dedicated to arthropod symbioses: a case study, the tripartite cooperation in Sipha maydis. Patrice Baa-Puyoulet, et al. mSystems. 2025 Apr;10(4). PMC12013274, F4
Candidate Homo sapiens genes, from OCR of the figure and alias matching: TUBB4A, MTG1, PC, PLXNA2, B3GNT2, BRCA2, FANCD2, PSEN1, NEUROD1, TUBB4B, FMN1

Caption: The integrated metabolic network for the biosynthesis of vitamins of S. maydis holobiont. Final products (vitamins) are framed by a circle; unframed compounds represent precursors. Vitamins and precursors are colored according to the compartment where they can be biosynthesized (S. maydis, B. aphidicola, or S. symbiotica cells). Some are bicolored. Linear arrows represent a biosynthetic pathway, and thick empty arrows represent transport reactions. acCoA: acetyl coenzyme-A; β-CAR: β-carotene; β-NRN: β-nicotinate D-ribonucleotide; dPCoA: dephosphocoenzyme A; FAD: flavin adenine dinucleotide; FMN: flavin mononucleotide; FRDP: farnesyl diphosphate; G3P: glyceraldehyde 3-phosphate; GLY: glycine; PC: phosphatidyl choline; PPTN: phosphopantotheine; PRPP: 5-phosphoribosyl diphosphate; PXL-5P: pyridoxal 5-phosphate; PYR: pyruvate; QLN: quinolinate; RB-5P: ribulose 5-phosphate; THFA: tetrahydrofolate; THPT: tetrahydrobiopterin
